MNXR194302: reaction in the MetaNetX namespace

Reaction: tRNA(Gln) + ATP + L-glutamate = L-glutamyl-tRNA(Gln) + diphosphate + AMP
Not balanced or not checked.
Compounds:
- tRNA(Gln) (MNXM1091272; rheaG:9662)
- ATP (MNXM3; chebi:30616), C10H12N5O13P3, charge -4, SMILES NC1=NC=NC2=C1N=CN2[C@@H]1O[C@H](COP(=O)([O-])OP(=O)([O-])OP(=O)([O-])[O-])[C@@H](O)[C@H]1O
- L-glutamate (MNXM741173; chebi:29985), C5H8NO4, charge -1, SMILES [NH3+][C@@H](CCC(=O)[O-])C(=O)[O-]
- L-glutamyl-tRNA(Gln) (MNXM1091284; rheaG:9684)
- diphosphate (MNXM11; chebi:33019), HO7P2, charge -3, SMILES [H]OP(=O)([O-])OP(=O)([O-])[O-]
- AMP (MNXM728294; chebi:456215), C10H12N5O7P, charge -2, SMILES NC1=NC=NC2=C1N=CN2[C@@H]1O[C@H](COP(=O)([O-])[O-])[C@@H](O)[C@H]1O

The same reaction in each source database:
- Rhea 64612: tRNA(Gln) + L-glutamate + ATP = L-glutamyl-tRNA(Gln) + AMP + diphosphate
